Panobinostat
Mus musculus, Comparative Toxicogenomics Database, MeSH D000077767

Panobinostat results in decreased expression of mRNA:
- Tuba1a (PMID 27015953)

Effects on cell and tissue processes:
- Panobinostat results in increased positive regulation of cell death, in Embryonic Stem Cells, Cells, Cultured (PMID 27015953)
- Panobinostat results in increased positive regulation of cell death, in Neural Stem Cells, Cells, Cultured (PMID 27015953)
